A pathway in Homo sapiens.

Steps of the pathway:
- MALAT1 [nucleus] -| (MIR15A, MIR15B, MIR16-1, MIR16-2)
- (MIR15A, MIR15B, MIR16-1, MIR16-2) -| CD28
- (MIR15A, MIR15B, MIR16-1, MIR16-2) -| BCL2 [cytotoxic t cell]
- CD28 -> Memory Cell Persistance [cytotoxic t cell]
- CD28 -> IL2 [cytotoxic t cell] (dashed line; PMID 9199340)
- IL2 [cytotoxic t cell] -> IL2
- IL2 -> BCL2 [cytotoxic t cell] (dashed line)
- BCL2 [cytotoxic t cell] -> Memory Cell Persistance [cytotoxic t cell]
- Antigen modifies TRA:CD3E:CD247:CD3G:CD3D:TRB complex
- Antigen (CD80, CD86) modifies CD28

Also drawn, without a connecting line: CD43 (SPN); CD27

Gene products (18): IL2, BCL2, TRA, CD80, CD3E, MALAT1, CD247, CD3G, MIR15A, CD28, CD3D, CD27, SPN, MIR15B, MIR16-1, MIR16-2, TRB, CD86

Pathway name: Regulation of cytotoxic T cell responses by Malat1 - miR-15/16 circuit
Homo sapiens pathway, WikiPathways WP5489
Classified as: adaptive immune response pathway; memory T cell; cytotoxic T cell

Regulation of activation and differentiation of cytotoxic T cells by long non-coding RNA Malat1 (Metastasis Associated Lung Adenocarcinoma Transcript 1) and the microRNA family miR-15/16.

This pathway model is developed based on Figure 8 in (https://www.ncbi.nlm.nih.gov/pmc/articles/PMC10735224/ Wheeler et al).

Diagram labels: Nucleus; Antigen presenting cell; Cytotoxic T cell
References:
- Shapiro VS et al. (1997) CD28 mediates transcriptional upregulation of the interleukin-2 (IL-2) promoter through a composite element containing the CD28RE and NF-IL-2B AP-1 sites. Mol Cell Biol. PMID 9199340
- Wheeler BD et al. (2023) The lncRNA Malat1 inhibits miR-15/16 to enhance cytotoxic T cell activation and memory cell formation. Elife. PMID 38127070